Automatic matches of the figure's words to Homo sapiens gene names (unchecked): METTL3, METTL14, YTHDF2, TRIM7, ALKBH5

Caption: Abbreviations: ALKBH5: AlkB homolog 5; BRMS1: Breast cancer metastasis suppressor 1; m6A: N6-methyladenosine; TRIM7: Tripartite motif containing 7; YAP: Yes-associated protein; YTH: YTH domain
Paper: m6A in bone homeostasis and related diseases. Bo Ma, et al. Biomater Transl. 2025;6(3). PMC12582084, F7
Pathway figure: m6A in bone homeostasis and related diseases
